MNXR165138: reaction in the MetaNetX namespace

Reaction: a reduced flavin (MNXM728238) + O2 (MNXM735438) + N-geranyl-L-glutamate (MNXM819527) = an oxidized flavin (MNXM729100) + N-(8'-hydroxygeranyl)-L-glutamate (MNXM819556) + H2O (WATER)
Not balanced or not checked.
Compounds:
- a reduced flavin (MNXM728238; chebi:62787), C12H11N4O2*, charge 0, SMILES [*]N1C2=CC(C)=C(C)C=C2NC2=C1NC(=O)NC2=O
- O2 (MNXM735438; chebi:15379), O2, charge 0, SMILES O=O
- N-geranyl-L-glutamate (MNXM819527; chebi:172365), C15H24NO4, charge -1, SMILES CC(C)=CCC/C(C)=C/C[NH2+][C@@H](CCC(=O)[O-])C(=O)[O-]
- an oxidized flavin (MNXM729100; chebi:60531), C12H8N4O2*, charge -1, SMILES [*]N1C2=CC(C)=C(C)C=C2N=C2C(=O)[N-]C(=O)N=C21
- N-(8'-hydroxygeranyl)-L-glutamate (MNXM819556; chebi:176971), C15H24NO5, charge -1, SMILES C/C(=C\CC/C(C)=C/C[NH2+][C@@H](CCC(=O)[O-])C(=O)[O-])CO
- H2O (WATER; mnx:WATER), H2O, charge 0, SMILES [H]O[H]
EC numbers: 1.14.14

The same reaction in each source database:
- MetaCyc RXN-20902: N-geranyl-L-glutamate + dioxygen + a reduced [NADPH-hemoprotein reductase] => N-(8'-hydroxylgeranyl)-L-glutamate + an oxidized [NADPH-hemoprotein reductase] + H2O
